EC 1.10.3.2: laccase (BRENDA) (part 24 of 24)
Reaction: 4 benzenediol +

Protein in Lactiplantibacillus plantarum J16 CECT 8944: studied in [Callejon 2016]
Substrates and products in Lactiplantibacillus plantarum J16 CECT 8944: 2,2'-azino-bis-(3-ethylbenzthiazoline-6-sulfonic acid) + O2 -> ? [Callejon 2016]; 2,6-dimethoxyphenol + O2 -> ? [Callejon 2016]; 2,2'-azino-bis-(3-ethylbenzthiazoline-6-sulfonic acid) acts as an effective mediator for amine oxidation by the enzyme. Higher concentrations of 2,2'-azino-bis-(3-ethylbenzthiazoline-6-sulfonic acid) achieve higher tyramine degradation percentages to nearly 100% with 5 mM [Callejon 2016]

Protein in Nephotettix cincticeps: studied in [Forootanfar 2016]
Function in Nephotettix cincticeps: physiological function (the enzyme is involved in defense against the toxic compounds produced by host plantscuticle maturation) [Forootanfar 2016]
Molecular weight in Nephotettix cincticeps: 85000 Da [Forootanfar 2016]
pI in Nephotettix cincticeps: 4.8 [Forootanfar 2016]

Protein in Hexagonia tenuis MTCC-1119: studied in [Chaurasia 2015]
Substrates and products in Hexagonia tenuis MTCC-1119: 2,2'-azino-bis-(3-ethylbenzthiazoline-6-sulfonic acid) + O2 -> ? [Chaurasia 2015]; 2,6-dimethoxyphenol + O2 -> ? [Chaurasia 2015]; syringaldazine + O2 -> ? [Chaurasia 2015]

Protein in Bacillus subtilis cjp3: studied in [Qiao 2017, Guan 2018]
Substrates and products in Bacillus subtilis cjp3: reactive blue 19, reactive black 5 and indigo carmine cand be efficiently decolorized by the purified laccase in the presence of a mediator 2,2-azino-bis-(3-ethylbenzthiazoline-6-sulfonic acid) [Qiao 2017]; 2,2'-azino-bis(3-ethylbenzothiazoline-6-sulfonic acid) + O2 -> ? [Guan 2018]; syringaldazine + O2 -> ? [Guan 2018]

Protein in Bacillus pumilus MK001: I3RYX9 [Kumar 2016, Guan 2018]
Substrates and products in Bacillus pumilus MK001: 2,2'-azino-bis-(3-ethylbenzthiazoline-6-sulfonic acid) + O2 -> ? [Kumar 2016]; guaiacol + O2 -> ? [Kumar 2016]; a 3D model shows potential binding affinities with ferulic acid, caffeic acid, and vanillin [Kumar 2016]

Protein in Coriolopsis trogii BAFC 463: A0A140CWW4 [Campos 2016]
Substrates and products in Coriolopsis trogii BAFC 463: 2,2'-azino-bis-(3-ethylbenzthiazoline-6-sulfonic acid) + O2 -> ? [Campos 2016]; 2,6-dimethoxyphenol + O2 -> ? [Campos 2016]; the enzyme is capable of decolorizing between 50% and 100% of indigoid, triarylmethane, azoic and anthraquinonic synthetic dyes in the presence of the natural redox mediator acetosyringone within 2 h of incubation at pH 6 and 70°C [Campos 2016]

Protein in Coriolopsis gallica: studied in [Martinez-Ortiz 2011]
Substrates and products in Coriolopsis gallica: 2,2'-azinobis (3-ethylbenzthiazoline-6-sulfonate) + O2 -> ? [Martinez-Ortiz 2011]
Specific activity in Coriolopsis gallica: 313 µmol/min/mg (pH 4.5, temperature not specified in the publication) [Martinez-Ortiz 2011]
Application in Coriolopsis gallica: energy production (molecular design of laccase cathode for direct electron transfer in a biofuel cell. Functionalized graphite electrodes with a substrate-like molecule, that can interact as ligand with the redox site of the protein, are able to orientate the coupling of laccase molecule with the electrode surface through the T1 site. This molecular orientation enhances the direct electron transfer between the T1 site and the graphite electrode surface. The molecular design of enzymatic electrodes seems to be a powerful tool for the optimization of enzyme-based fuel cells) [Martinez-Ortiz 2011]

Protein in Rheinheimera sp.: studied in [Stanzione 2020]
Application in Rheinheimera sp.: degradation (deinking of old newspaper, indigo carmine decolorization) [Stanzione 2020]; environmental protection (deinking of old newspaper, indigo carmine decolorization) [Stanzione 2020]
Names used in Rheinheimera sp.: CotA [Stanzione 2020]

Protein in Streptomyces cyaneus CECT 3335: F6L7B5 [Guan 2018]
Substrates and products in Streptomyces cyaneus CECT 3335: 2,2'-azino-bis(3-ethylbenzothiazoline-6-sulfonic acid) + O2 -> ? [Guan 2018]; 2,6-dimethylphthalate + O2 -> ? [Guan 2018]; guaiacol + O2 -> 6-methoxycyclohexa-2,4-dienone + H2O [Guan 2018]

Protein in Streptomyces lavendulae: Q8GB87 [Guan 2018]
Metals and ions in Streptomyces lavendulae: copper (multicopper enzyme) [Guan 2018]
Thermal stability in Streptomyces lavendulae: 70 °C (half-life: 100 min) [Guan 2018]
Names used in Streptomyces lavendulae: Benzenediol:oxygen oxidoreductase [Guan 2018]

Protein in Fomitopsis pinicola FP-58527: LCC2 (S8FGV1), LCC1 (S8FIE4) [Csarman 2021]
Substrates and products in Fomitopsis pinicola FP-58527: 2,2'-azino-bis(3-ethylbenzothiazoline-6-sulfonic acid) + O2 -> ? [Csarman 2021]; 2,6-dimethoxyphenol + O2 -> ? [Csarman 2021]; guaiacol + O2 -> 6-methoxycyclohexa-2,4-dienone + H2O [Csarman 2021]

Protein in Pistacia terebinthus subsp. palaestina: studied in [Joel 1978]
Substrates and products in Pistacia terebinthus subsp. palaestina: quinol + O2 -> ? + H2O [Joel 1978]
Specific activity in Pistacia terebinthus subsp. palaestina: 5778 µmol/min/mg (substrate quinol, secretion) [Joel 1978]

Protein in Panus rudis 5.34: Q6T2T5 [Zhang 2006]
Substrates and products in Panus rudis 5.34: 2,2'-azinobis(3-ethylbenzothiazoline-6-sulfonic acid) + O2 -> ? [Zhang 2006]; Acid Green 27, Acid Violet 7 and Indigo Carmine are used in a dye decolorization assay, overview [Zhang 2006]

Protein in Cyathus bulleri 195062: studied in [Salony 2008]
Substrates and products in Cyathus bulleri 195062: 2,2'-azino-bis(3-ethylbenzthiazoline-6-sulfonic acid) + O2 -> ? [Salony 2008]; 2-methylphenol + O2 -> ? (i.e. guaiacol) [Salony 2008]

Protein in Pseudomonas putida F6: soil bacterium. The coexistence of this tyrosinase with a laccase in Pseudomonas putida F6 is reported and both activities characterised [McMahon 2007]
Substrates and products in Pseudomonas putida F6: L-DOPA + O2 -> ? + H2O [McMahon 2007]; syringaldazine + O2 -> ? [McMahon 2007]

Protein in Pycnoporus sp. (in: Fungi) SYBC-L1: isolated from a decayed Elaeocarpus sylvestris, identification [Wang 2009]
Substrates and products in Pycnoporus sp. (in: Fungi) SYBC-L1: 2,6-dimethylphenol + O2 -> ? [Wang 2009]; the laccase can effectively decolorize two commercial wool dyes, weak acid blue AS and diamond black PV, up to 88% and 74.7%, respectively, within 2 h in the absence of any redox mediators [Wang 2009]

Protein in Ganoderma sp. MK05: studied in [Khammuang 2009]
Substrates and products in Ganoderma sp. MK05: 2,2'-azino-bis(3-ethylbenzthiazoline-6-sulfonic acid) + O2 -> ? [Khammuang 2009]; Remazol Brilliant Blue R + O2 -> ? (the partial purified laccase shows a high efficient decolorization ability of Remazol Brilliant Blue R with 80.8% within 5 h at 30°C and pH 5.5) [Khammuang 2009]

Protein in Trichoderma harzianum WL1: studied in [Sadhasivam 2008]
Substrates and products in Trichoderma harzianum WL1: 2,2'-azino-bis(3-ethylbenzthiazoline-6-sulfonic acid) + O2 -> ? [Sadhasivam 2008]; guaiacol + O2 -> ? [Sadhasivam 2008]

Protein in Oscillatoria subuliformis BDU100712 / Phormidium boryanum BDU92181 / Phormidium chlorinum BDU140691 / Phormidium tenue BDU60591 / Phormidium willei BDU130511: studied in [Palanisami 2009]
Natural substrates and products in Oscillatoria subuliformis BDU100712 / Phormidium boryanum BDU92181 / Phormidium chlorinum BDU140691 / Phormidium tenue BDU60591 / Phormidium willei BDU130511: poly R-478 + O2 -> ? (dye decolorization activity) [Palanisami 2009]
Substrates and products in Oscillatoria subuliformis BDU100712 / Phormidium boryanum BDU92181 / Phormidium chlorinum BDU140691 / Phormidium tenue BDU60591 / Phormidium willei BDU130511: 2,2'-azino-bis(3-ethylbenzthiazoline-6-sulfonic acid) + O2 -> ? [Palanisami 2009]

Protein in Cortinarius sp. 2 ECN 100602 / Lepista nuda ECN 100605 / Lyophyllum subglobisporium ECN 100606 / Pleurotus ostreatus ECN 100607 / Ramaria stricta ECN 100608: studied in [Erden 2009]
Substrates and products in Cortinarius sp. 2 ECN 100602 / Lepista nuda ECN 100605 / Lyophyllum subglobisporium ECN 100606 / Pleurotus ostreatus ECN 100607 / Ramaria stricta ECN 100608: 2,2'-azino-bis(3-ethylbenzothiazoline-6-sulfonate) + O2 -> ? [Erden 2009]; guaiacol + O2 -> ? [Erden 2009]

Protein in Trametes versicolor ECN 100609: studied in [Erden 2009]
Substrates and products in Trametes versicolor ECN 100609: 2,2'-azino-bis(3-ethylbenzothiazoline-6-sulfonate) + O2 -> ? [Erden 2009]; guaiacol + O2 -> 6-methoxycyclohexa-2,4-dienone + H2O [Erden 2009]

Protein in Bacillus spp.: studied in [Forootanfar 2016]
Function in Bacillus spp.: physiological function (the enzyme is involved in UV-resistance) [Forootanfar 2016]
Molecular weight in Bacillus spp.: 66000 Da [Forootanfar 2016]

Protein in Pseudomonas syringae: studied in [Forootanfar 2016]
Function in Pseudomonas syringae: physiological function (the enzyme is involved in copper resistance) [Forootanfar 2016]
Molecular weight in Pseudomonas syringae: 72000 Da [Forootanfar 2016]

Protein in Trametes sp. C30: lac3 (Q6TH77) [Liu 2014]
Substrates and products in Trametes sp. C30: 2,2-azino-bis-(3-ethylbenzthiazoline-6-sulfonic acid) + O2 -> ? [Liu 2014]; syringaldazine + O2 -> ? [Liu 2014]

Protein in Bacillus sp. (in: Bacteria) SL-1: A0A165W3F6 [Safary 2016]
Substrates and products in Bacillus sp. (in: Bacteria) SL-1: 2,2'-azino-bis-(3-ethylbenzthiazoline-6-sulfonic acid) + O2 -> ? [Safary 2016]; syringaldazine + O2 -> ? (90% of the activity compared to 2,2'-azino-bis-(3-ethylbenzthiazoline-6-sulfonic acid)) [Safary 2016]

Protein in Klebsiella pneumoniae 601 MCO: studied in [Liu 2017]
Substrates and products in Klebsiella pneumoniae 601 MCO: 2,2'-azino-bis-(3-ethylbenzthiazoline-6-sulfonic acid) + O2 -> ? [Liu 2017]; 2,6-dimethoxyphenol + O2 -> ? [Liu 2017]

Protein in Ricinus communis: studied in [Mukhopadhyay 2015]
Application in Ricinus communis: biofuel production (lignin degradation of agricultural biomass for biofuel production) [Mukhopadhyay 2015]
Names used in Ricinus communis: yellow laccase [Mukhopadhyay 2015]

Protein in Alternaria tenuissima / Bacillus sp. A4 / Bacillus sp. WT / Penicillium martensii / Peniophora cinerea / Phanerochaete flavidoalba / Priestia megaterium / Pseudomonas extremorientalis / Talaromyces pinophilus: studied in [Khatami 2022]
Application in Alternaria tenuissima / Bacillus sp. A4 / Bacillus sp. WT / Penicillium martensii / Peniophora cinerea / Phanerochaete flavidoalba / Priestia megaterium / Pseudomonas extremorientalis / Talaromyces pinophilus: environmental protection (laccases are very important in removing environmental pollutants. Detoxification from wastewater) [Khatami 2022]; industry (application of laccases in chemical processes and industrial usages, such as bioremediation, nanobiotechnology, woodworking industries, bleaching of paper pulp, dyeing in the textile industry) [Khatami 2022]

Protein in Caldalkalibacillus thermarum / Fusarium sp. FW2PhC1 / Limnospira maxima: studied in [Khatami 2022]
Application in Caldalkalibacillus thermarum / Fusarium sp. FW2PhC1 / Limnospira maxima: environmental protection (laccases are very important in removing environmental pollutants, detoxification from wastewater) [Khatami 2022]; industry (application of laccases in chemical processes and industrial usages, such as bioremediation, nanobiotechnology, woodworking industries, bleaching of paper pulp, dyeing in the textile industry) [Khatami 2022]

Protein in Alkalihalobacillus clausii / Bacillus altitudinis / Bacillus cereus / Bacillus safensis / Halalkalibacterium halodurans / Lysinibacillus sphaericus / Streptomyces bikiniensis / Streptomyces lividans / Streptomyces sviceus / Streptomyces violaceusniger: studied in [Guan 2018]
Metals and ions in Alkalihalobacillus clausii / Bacillus altitudinis / Bacillus cereus / Bacillus safensis / Halalkalibacterium halodurans / Lysinibacillus sphaericus / Streptomyces bikiniensis / Streptomyces lividans / Streptomyces sviceus / Streptomyces violaceusniger: copper (multicopper enzyme) [Guan 2018]
Names used in Alkalihalobacillus clausii / Bacillus altitudinis / Bacillus cereus / Bacillus safensis / Halalkalibacterium halodurans / Lysinibacillus sphaericus / Streptomyces bikiniensis / Streptomyces lividans / Streptomyces sviceus / Streptomyces violaceusniger: Benzenediol:oxygen oxidoreductase [Guan 2018]

Protein in Streptomyces ipomoeae: silA (A3QVH2) [Guan 2018]
Metals and ions in Streptomyces ipomoeae: copper (multicopper enzyme) [Guan 2018]
Names used in Streptomyces ipomoeae: Benzenediol:oxygen oxidoreductase [Guan 2018]

Protein in Streptomyces viridosporus: J9PBR2 [Guan 2018]
Metals and ions in Streptomyces viridosporus: copper (multicopper enzyme) [Guan 2018]
Names used in Streptomyces viridosporus: Benzenediol:oxygen oxidoreductase [Guan 2018]

Protein in Pleiogynium timoriense: studied in [Joel 1978]
Substrates and products in Pleiogynium timoriense: quinol + O2 -> ? + H2O [Joel 1978]

Protein in Phlebia brevispora: best enzyme induction by growth on malt extract, comparison of growth media [Arora 2002]
Substrates and products in Phlebia brevispora: guaiacol + O2 -> ? + H2O [Arora 2002]

Names used in no activity in Cavia porcellus: Lac I [Dong 2004]; Lac II [Dong 2004]

Protein in Trametes versicolor UAMH 8272: lcc1 (Q5IR80) [Necochea 2005]
Natural substrates and products in Trametes versicolor UAMH 8272: the enzyme is involved in bioremdiation [Necochea 2005]

Protein in Trametes versicolor 951022: isolated in Korea [Han 2005]
Substrates and products in Trametes versicolor 951022: 2,2'-azinobis(3-ethylbenzothiazoline-6-sulfonic acid) + O2 -> ? [Han 2005]

Protein in Pleurotus sp.: studied in [Bhattacharya 2008]
Application in Pleurotus sp.: environmental protection fast biodegradation of 2,4-dichlorophenol, a potent xenobiotic compound [Bhattacharya 2008]

Protein in Trametes versicolor MTCC 138: studied in [Mishra 2009]
Substrates and products in Trametes versicolor MTCC 138: 2,2'-azino-bis(3-ethylbenzthiazoline-6-sulfonic acid) + O2 -> ? [Mishra 2009]

Protein in Coniothyrium sp. Kl-S5: isolated from surface water bodies [Junghanns 2008]
Substrates and products in Coniothyrium sp. Kl-S5: 2,2'-azino-bis(3-ethylbenzthiazoline-6-sulfonic acid) + O2 -> ? [Junghanns 2008]

Protein in Cerrena unicolor 139: studied in [Bryjak 2010]
Substrates and products in Cerrena unicolor 139: 2,2'-azino-bis(3-ethylbenzthiazoline-6-sulfonic acid) + O2 -> ? [Bryjak 2010]

Variants in unnamed organism: Trametes cinnabarina (R280H) [Camarero 2012]; site-directed mutagenesis in the D2 domain end of distal beta sheet, surface, the mutant shows reduced H bonding with surrounding residues (Trametes cinnabarina) [Camarero 2012]

Protein in Nysius plebeius: studied in [Forootanfar 2016]
Function in Nysius plebeius: physiological function (the enzyme is involved in cuticle maturation) [Forootanfar 2016]

Protein in Riptortus pedestris: studied in [Forootanfar 2016]
Function in Riptortus pedestris: physiological function (the enzyme is involved in oxidation of cuticular catechols for cuticle hardening and pigmentation) [Forootanfar 2016]

Protein in Toxicodendron succedaneum: studied in [Forootanfar 2016]
Molecular weight in Toxicodendron succedaneum: 130000 Da [Forootanfar 2016]

Protein in Arthrospira platensis CFTRI: studied in [Afreen 2017]
Substrates and products in Arthrospira platensis CFTRI: 2,2'-azino-bis-(3-ethylbenzthiazoline-6-sulfonic acid) + O2 -> ? [Afreen 2017]

Protein in Coriolopsis gallica UAMH 8260: studied in [Martinez-Ortiz 2011]
Substrates and products in Coriolopsis gallica UAMH 8260: 2,2'-azinobis (3-ethylbenzthiazoline-6-sulfonate) + O2 -> ? [Martinez-Ortiz 2011]

Protein in Bacillus pumilus W3: studied in [Guan 2018]
Substrates and products in Bacillus pumilus W3: 2,2'-azino-bis(3-ethylbenzothiazoline-6-sulfonic acid) + O2 -> ? [Guan 2018]

Protein in Trametes polyzona MPS1-3: studied in [Aka 2021]
Substrates and products in Trametes polyzona MPS1-3: guaiacol + O2 -> 6-methoxycyclohexa-2,4-dienone + H2O [Aka 2021]

Protein in Deconica castanella CCIBt278: studied in [Coelho 2019]
Substrates and products in Deconica castanella CCIBt278: 2,2'-azino-bis(3-ethylbenzothiazoline-6-sulfonic acid) + O2 -> ? [Coelho 2019]

Protein in Peniophora sp. VTT D-00815: studied in [Niku-Paavola 2004]

Protein in Sinorhizobium meliloti CE52G: studied in [Rosconi 2005]

Protein in Lentinula edodes H600: LeLcc1 (Q8WZG3) (gene lcc1; gene lcc1) [Sakamoto 2008]

Substrates and products in Lactarius deliciosus ECN 100604: 2,2'-azino-bis(3-ethylbenzothiazoline-6-sulfonate) + O2 -> ? [Erden 2009]

Variants in site-directed mutagenesis in the D2 domain beta sheet, near D206 (responsible for binding phenolic substrates at the T1 site), the mutant shows increased H bonding with surrounding residues: N208S [Camarero 2012]

Variants in site-directed mutagenesis the D3 domain beta sheet substrate binding loop, contiguous to F332 key residue of the binding pocket, the mutant shows increased H bonding with surrounding residues: Trametes cinnabarina (N331D) [Camarero 2012]

Variants in site-directed mutagenesis / site-directed mutagenesis the D3 domain coil substrate binding loop, contiguous to H395, T1 Cu ligand, the mutant shows H bonding with surrounding residue S427 in contrast to the wild-type enzyme: Trametes cinnabarina (P394H) [Camarero 2012]

Protein in Pyrobaculum aerophilum DSM 7523: PAE1888 (Q8ZWA8) [Sakuraba 2011, Sakamoto 2015]

Protein in Albifimbria verrucaria ITCC-8447 / Alternaria tenuissima KM651985 / Limnospira maxima SAE-25780 / Macrocybe gigantea AGHP / Penicillium martensii NRC 345 / Priestia megaterium ETLB-1 / Pseudomonas extremorientalis BU118: studied in [Khatami 2022]

Protein in Bacillus subtilis 168: cotA (P07788) [Guan 2018]

Protein in Bacillus subtilis WD23: C6KEH7 [Guan 2018]

Protein in Streptomyces coelicolor ATCC BAA-471: SCO6712 (Q9XAL8) [Guan 2018]

Protein in Streptomyces ipomoeae CECT 3341: silA (A3QVH2) [Guan 2018]

References:
[Joel 1978] Joel, D.M.; Marbach, I.; Mayer, A.M. Laccase in Anacardiaceae (1978), Phytochemistry, 17, 796-797.
[Niku-Paavola 2004] Niku-Paavola, M.L.; Fagerstrom, R.; Kruus, K.; Viikari, L. Thermostable laccases produced by a white-rot fungus from Peniophora species (2004), Enzyme Microb. Technol., 35, 100-102.
[Arora 2002] Arora, D.S.; Rampal, P. Laccase production by some Phlebia species (2002), J. Basic Microbiol., 42, 295-301.
[Dong 2004] Dong, J.L.; Zhang, Y.Z. Purification and characterization of two laccase isoenzymes from a ligninolytic fungus Trametes gallica (2004), Prep. Biochem. Biotechnol., 34, 179-194.
[Rosconi 2005] Rosconi, F.; Fraguas, L.F.; Martinez-Drets, G.; Castro-Sowinski, S. Purification and characterization of a periplasmic laccase produced by Sinorhizobium meliloti (2005), Enzyme Microb. Technol., 36, 800-807.
[Zhang 2006] Zhang, M.; Wu, F.; Wei, Z.; Xiao, Y.; Gong, W. Characterization and decolorization ability of a laccase from Panus rudis (2006), Enzyme Microb. Technol., 39, 92-97.
[Necochea 2005] Necochea, R.; Valderrama, B.; Diaz-Sandoval, S.; Folch-Mallol, J.L.; Vazquez-Duhalt, R.; Iturriaga, G. Phylogenetic and biochemical characterisation of a recombinant laccase from Trametes versicolor (2005), FEMS Microbiol. Lett., 244, 235-241.
[Han 2005] Han, M.J.; Han, M.J.; Choi, H.T.; Song, H.G. Purification and characterization of laccase from the white rot fungus Trametes versicolor (2005), J. Microbiol., 43, 555-560.
[Salony 2008] Salony, J.L.; Garg, N.; Baranwal, R.; Chhabra, M.; Mishra, S.; Chaudhuri, T.K.; Bisaria, V.S. Laccase of Cyathus bulleri: structural, catalytic characterization and expression in Escherichia coli (2008), Biochim. Biophys. Acta, 1784, 259-268.
[Bhattacharya 2008] Bhattacharya, S.S.; Banerjee, R. Laccase mediated biodegradation of 2,4-dichlorophenol using response surface methodology (2008), Chemosphere, 73, 81-85.
[McMahon 2007] McMahon, A.M.; Doyle, E.M.; Brooks, S.; OConnor, K.E. Biochemical characterization of the coexisting tyrosinase and laccase in the soil bacterium Pseudomonas putida F6 (2007), Enzyme Microb. Technol., 40, 1435-1441.
[Wang 2009] Wang, Z.; Cai, Y.; Liao, X.; Zhang, F.; Zhang, D.; Li, Z. Production and characterization of a novel laccase with cold adaptation and high thermal stability from an isolated fungus (2009), Appl. Biochem. Biotechnol., 162, 280-294.
[Sakamoto 2008] Sakamoto, Y.; Nakade, K.; Yano, A.; Nakagawa, Y.; Hirano, T.; Irie, T.; Watanabe, H.; Nagai, M.; Sato, T. Heterologous expression of lcc1 from Lentinula edodes in tobacco BY-2 cells results in the production an active, secreted form of fungal laccase (2008), Appl. Microbiol. Biotechnol., 79, 971-980.
[Mishra 2009] Mishra, A.; Kumar, S. Kinetic studies of laccase enzyme of Coriolus versicolor MTCC 138 in an inexpensive culture medium (2009), Biochem. Eng. J., 46, 252-256.
[Junghanns 2008] Junghanns, C.; Parra, R.; Keshavarz, T.; Schlosser, D. Towards higher laccase activities produced by aquatic ascomycetous fungi through combination of elicitors and an alternative substrate (2008), Eng. Life Sci., 8, 277-285.
[Khammuang 2009] Khammuang, S.; Sarnthima, R. Laccase activity from fresh fruiting bodies of Ganoderma sp. MK05: Purification and remazol brilliant blue R decolorization (2009), J. Biol. Sci., 9, 83-87.
[Sadhasivam 2008] Sadhasivam, S.; Savitha, S.; Swaminathan, K.; Lin, F. Production, purification and characterization of mid-redox potential laccase from a newly isolated Trichoderma harzianum WL1 (2008), Process Biochem., 43, 736-742.
[Palanisami 2009] Palanisami, S.; Saha, S.; Lakshmanan, U. Laccase and polyphenol oxidase activities of marine cyanobacteria: a study with Poly R-478 decolourization (2009), World J. Microbiol. Biotechnol., 2009, 1-7.
[Erden 2009] Erden, E.; Cigdem Ucar, M.; Gezer, T.; Pazarlioglu, N. Screening for ligninolytic enzymes from autochthonous fungi and applications for decolorization of Remazole Marine Blue (2009), Braz. J. Microbiol., 40, 346-353.
[Bryjak 2010] Bryjak, J.; Rekuc, A. Effective purification of Cerrena unicolor laccase using microfiltration, ultrafiltration and acetone precipitation (2010), Appl. Biochem. Biotechnol., 160, 2219-2235.
[Camarero 2012] Camarero, S.; Pardo, I.; Canas, A.I.; Molina, P.; Record, E.; Martinez, A.T.; Martinez, M.J.; Alcalde, M. Engineering platforms for directed evolution of Laccase from Pycnoporus cinnabarinus (2012), Appl. Environ. Microbiol., 78, 1370-1384.
[Sakuraba 2011] Sakuraba, H.; Koga, K.; Yoneda, K.; Kashima, Y.; Ohshima, T. Structure of a multicopper oxidase from the hyperthermophilic archaeon Pyrobaculum aerophilum (2011), Acta Crystallogr. Sect. F, 67, 753-757.
[Sakamoto 2015] Sakamoto, H.; Uchii, T.; Yamaguchi, K.; Koto, A.; Takamura, E.; Satomura, T.; Sakuraba, H.; Ohshima, T.; Suye, S. Construction of a biocathode using the multicopper oxidase from the hyperthermophilic archaeon, Pyrobaculum aerophilum: towards a long-life biobattery (2015), Biotechnol. Lett., 37, 1399-1404.
[Callejon 2016] Callejon, S.; Sendra, R.; Ferrer, S.; Pardo, I. Cloning and characterization of a new laccase from Lactobacillus plantarum J16 CECT 8944 catalyzing biogenic amines degradation (2016), Appl. Microbiol. Biotechnol., 100, 3113-3124 .
[Forootanfar 2016] Forootanfar, H.; Faramarzi, M.A. Insights into laccase producing organisms, fermentation states, purification strategies, and biotechnological applications (2016), Biotechnol. Prog., 31, 1443-1463 .
[Chaurasia 2015] Chaurasia, P.K.; Bharati, S.L.; Yadava, S.; Yadav, R.S. Purification, characterization and synthetic application of a thermally stable laccase from Hexagonia tenuis MTCC-1119 (2015), Indian J. Biochem. Biophys., 52, 60-67 .
[Liu 2014] Liu, Y.; Cusano, A.M.; Wallace, E.C.; Mekmouche, Y.; Ullah, S.; Robert, V.; Tron, T. Characterization of C-terminally engineered laccases (2014), Int. J. Biol. Macromol., 69, 435-441 .
[Safary 2016] Safary, A.; Moniri, R.; Hamzeh-Mivehroud, M.; Dastmalchi, S. A strategy for soluble overexpression and biochemical characterization of halo-thermotolerant Bacillus laccase in modified E. coli (2016), J. Biotechnol., 227, 56-63 .
[Qiao 2017] Qiao, W.; Chu, J.; Ding, S.; Song, X.; Yu, L. Characterization of a thermo-alkali-stable laccase from Bacillus subtilis cjp3 and its application in dyes decolorization (2017), J. Environ. Sci. Health A, 52, 710-717 .
[Kumar 2016] Kumar, S.; Jain, K.K.; Rani, S.; Bhardwaj, K.N.; Goel, M.; Kuhad, R.C. In-vitro refolding and characterization of recombinant laccase (CotA) from Bacillus pumilus MK001 and its potential for phenolics degradation (2016), Mol. Biotechnol., 58, 789-800 .
[Afreen 2017] Afreen, S.; Shamsi, T.N.; Baig, M.A.; Ahmad, N.; Fatima, S.; Qureshi, M.I.; Hassan, M.I.; Fatma, T. A novel multicopper oxidase (laccase) from cyanobacteria Purification, characterization with potential in the decolorization of anthraquinonic dye (2017), PLoS ONE, 12, e0175144 .
[Campos 2016] Campos, P.; Levin, L.; Wirth, S. Heterologous production, characterization and dye decolorization ability of a novel thermostable laccase isoenzyme from Trametes trogii BAFC 463 (2016), Process Biochem., 51, 895-903 .
[Liu 2017] Liu, Y.; Huang, L.; Guo, W.; Jia, L.; Fu, Y.; Gui, S.; Lu, F. Cloning, expression, and characterization of a thermostable and pH-stable laccase from Klebsiella pneumoniae and its application to dye decolorization (2017), Process Biochem., 53, 125-134 .
[Mukhopadhyay 2015] Mukhopadhyay, M.; Banerjee, R. Yellow laccase-mediated lignin degradation of Ricinus communis A future agricultural biomass for biofuel production (2015), Agric. Res., 4, 309-318 .
[Martinez-Ortiz 2011] Martinez-Ortiz, J.; Flores, R.; Vazquez-Duhalt, R. Molecular design of laccase cathode for direct electron transfer in a biofuel cell (2011), Biosens. Bioelectron., 26, 2626-2631 .
[Stanzione 2020] Stanzione, I.; Pezzella, C.; Giardina, P.; Sannia, G.; Piscitelli, A. Beyond natural laccases extension of their potential applications by protein engineering (2020), Appl. Microbiol. Biotechnol., 104, 915-924 .
[Khatami 2022] Khatami, S.H.; Vakili, O.; Movahedpour, A.; Ghesmati, Z.; Ghasemi, H.; Taheri-Anganeh, M. Laccase Various types and applications (2022), Biotechnol. Appl. Biochem., FEHLT, 0000 .
[Guan 2018] Guan, Z.B.; Luo, Q.; Wang, H.R.; Chen, Y.; Liao, X.R. Bacterial laccases promising biological green tools for industrial applications (2018), Cell. Mol. Life Sci., 75, 3569-3592 .
[Aka 2021] Aka, B.Z.E.; Djeni, T.N.; Konan, H.K.; Semeniuc, C.A.; Rotar, A.M.; Suharoschi, R.; Dje, M.K. Characterization of a potential isozyme laccase from Trametes polyzona MPS1-3 and its contribution to palm oil mill effluent treatment (2021), Curr. Microbiol., 78, 3246-3257 .
[Csarman 2021] Csarman, F.; Obermann, T.; Zanjko, M.C.; Man, P.; Halada, P.; Seiboth, B.; Ludwig, R. Functional expression and characterization of two laccases from the brown rot Fomitopsis pinicola (2021), Enzyme Microb. Technol., 148, 109801 .
[Coelho 2019] Coelho, G.D.; Ballaminut, N.; Thomaz, D.V.; Gomes Machado, K.M. Characterization of a thermostable Deconica castanella laccase and application toward pentachlorophenol degradation (2019), Prep. Biochem. Biotechnol., 49, 908-915 .